A compound

## Properties
  Formula: C35H32MgN4O6
  Exact mass: 628.2172
  Mol weight: 628.96

## Reactions
  7(1)-Hydroxychlorophyllide a + Oxygen + NADPH + H+ <=> this compound + 2 H2O + NADP+ (R08204, EC 1.14.13.122)
  7(1)-Hydroxychlorophyllide a + NAD+ <=> this compound + NADH + H+ (R08914, EC 1.1.1.294)
  7(1)-Hydroxychlorophyllide a + NADP+ <=> this compound + NADPH + H+ (R08915, EC 1.1.1.294)
  this compound + Phytyl diphosphate <=> Chlorophyll b + Diphosphate (R09067, EC 2.5.1.62)
  Chlorophyll b + H2O <=> this compound + Phytol (R09068, EC 3.1.1.14)
  Chlorophyllide + 2 Oxygen + 2 NADPH + 2 H+ <=> this compound + 3 H2O + 2 NADP+ (R10080, EC 1.14.13.122)

## Pathways
  Porphyrin metabolism (map00860)
  Metabolic pathways (map01100)
  Biosynthesis of secondary metabolites (map01110)

The compound described above: Chlorophyllide b
KEGG compound C16541

## Cross-references
  PubChem: 51090870
